Palmitic Acid (part 5 of 8)
Homo sapiens, Comparative Toxicogenomics Database, MeSH D019308

- [[Palmitic Acid co-treated with Oleic Acid] results in increased abundance of Fatty Acids, Nonesterified] which results in increased expression of SQSTM1 mRNA (PMID 36055749)
- [Palmitic Acid co-treated with Oleic Acid] results in increased expression of SQSTM1 protein (PMID 36905866)
- Palmitic Acid inhibits the reaction [Arsenic Trioxide results in decreased expression of SQSTM1 protein] (PMID 30362509)
- trigonelline inhibits the reaction [Palmitic Acid results in increased expression of SQSTM1 protein] (PMID 30208301)
- 3-(4-methylphenylsulfonyl)-2-propenenitrile inhibits the reaction [Palmitic Acid results in increased expression of SREBF1 protein] (PMID 37769864)
- Coptidis rhizoma extract inhibits the reaction [[Oleic Acid co-treated with Palmitic Acid] results in increased expression of SREBF1 mRNA] (PMID 38103844)
- Dibutyl Phthalate inhibits the reaction [[Oleic Acid co-treated with Palmitic Acid] results in increased expression of SREBF1 mRNA] (PMID 38092172)
- dorsomorphin inhibits the reaction [Huangqin-Tang inhibits the reaction [Palmitic Acid results in increased expression of SREBF1 protein]] (PMID 37142143)
- dorsomorphin inhibits the reaction [nuciferine inhibits the reaction [Palmitic Acid results in increased expression of SREBF1 mRNA]] (PMID 35565866)
- Escin inhibits the reaction [[Palmitic Acid co-treated with Oleic Acid] results in increased expression of SREBF1 mRNA] (PMID 36905866)
- Escin inhibits the reaction [[Palmitic Acid co-treated with Oleic Acid] results in increased expression of SREBF1 protein] (PMID 36905866)
- Huangqin-Tang inhibits the reaction [Palmitic Acid results in increased expression of SREBF1 mRNA] (PMID 37142143)
- Huangqin-Tang inhibits the reaction [Palmitic Acid results in increased expression of SREBF1 protein] (PMID 37142143)
- isosilybin inhibits the reaction [[Oleic Acid co-treated with Palmitic Acid] results in increased expression of SREBF1 protein] (PMID 36347319)
- morroniside inhibits the reaction [Palmitic Acid results in increased expression of SREBF1 protein] (PMID 37769864)
- nuciferine inhibits the reaction [Palmitic Acid results in increased expression of SREBF1 mRNA] (PMID 35565866)
- [Oleic Acid co-treated with Palmitic Acid] results in increased expression of SREBF1 mRNA (PMID 38092172, 38103844)
- [Oleic Acid co-treated with Palmitic Acid] results in increased expression of SREBF1 protein (PMID 36347319)
- [Palmitic Acid co-treated with Oleic Acid] results in increased expression of SREBF1 mRNA (PMID 36905866)
- [Palmitic Acid co-treated with Oleic Acid] results in increased expression of SREBF1 protein (PMID 36905866)
- Resveratrol inhibits the reaction [Palmitic Acid results in increased expression of SREBF1 protein] (PMID 25943029)
- trigonelline inhibits the reaction [Palmitic Acid results in increased expression of SREBF1 protein] (PMID 30208301)
- 5-methyltetrahydrofolate inhibits the reaction [Palmitic Acid results in decreased phosphorylation of STK11 protein] (PMID 26400185)
- dorsomorphin inhibits the reaction [5-methyltetrahydrofolate inhibits the reaction [Palmitic Acid results in decreased phosphorylation of STK11 protein]] (PMID 26400185)
- N-(2-(4-bromocinnamylamino)ethyl)-5-isoquinolinesulfonamide inhibits the reaction [5-methyltetrahydrofolate inhibits the reaction [Palmitic Acid results in decreased phosphorylation of STK11 protein]] (PMID 26400185)
- [Palmitic Acid co-treated with Oleic Acid] results in decreased expression of SULT2A1 mRNA (PMID 38953992)
- [Palmitic Acid co-treated with Arsenic] affects the expression of TAP1 mRNA (PMID 33736254)
- TBC1D1 protein results in decreased uptake of and results in decreased oxidation of Palmitic Acid (PMID 18931681)
- acadesine inhibits the reaction [[Glucose co-treated with Palmitic Acid] results in decreased expression of TERT mRNA] (PMID 39265716)
- acadesine inhibits the reaction [[Glucose co-treated with Palmitic Acid] results in decreased expression of TERT protein] (PMID 39265716)
- dorsomorphin promotes the reaction [[Glucose co-treated with Palmitic Acid] results in decreased expression of TERT mRNA] (PMID 39265716)
- dorsomorphin promotes the reaction [[Glucose co-treated with Palmitic Acid] results in decreased expression of TERT protein] (PMID 39265716)
- [Glucose co-treated with Palmitic Acid] results in decreased expression of TERT mRNA (PMID 39265716)
- [Glucose co-treated with Palmitic Acid] results in decreased expression of TERT protein (PMID 39265716)
- TERT protein inhibits the reaction [[Glucose co-treated with Palmitic Acid] results in decreased expression of TFAM mRNA] (PMID 39265716)
- acadesine inhibits the reaction [[Glucose co-treated with Palmitic Acid] results in decreased expression of TFAM mRNA] (PMID 39265716)
- dorsomorphin promotes the reaction [[Glucose co-treated with Palmitic Acid] results in decreased expression of TFAM mRNA] (PMID 39265716)
- [Glucose co-treated with Palmitic Acid] results in decreased expression of TFAM mRNA (PMID 39265716)
- neohesperidin inhibits the reaction [Palmitic Acid results in decreased expression of TFAM mRNA] (PMID 32759940)
- SR18292 inhibits the reaction [neohesperidin inhibits the reaction [Palmitic Acid results in decreased expression of TFAM mRNA]] (PMID 32759940)
- ginkgolide B inhibits the reaction [[Palmitic Acid co-treated with Oleic Acid] results in increased expression of TFRC protein] (PMID 32976958)
- [Palmitic Acid co-treated with Oleic Acid] results in increased expression of TFRC protein (PMID 32976958)
- [Palmitic Acid co-treated with Thioacetamide] results in increased secretion of TGFB1 protein (PMID 30625377)
- [Palmitic Acid co-treated with Oleic Acid co-treated with TNF protein] affects the expression of TGFB2 mRNA (PMID 30547786)
- [Oleic Acid co-treated with Palmitic Acid] results in increased expression of TIMP1 mRNA (PMID 26187275)
- [Palmitic Acid co-treated with Oleic Acid] affects the expression of TIMP1 mRNA (PMID 30547786)
- [Palmitic Acid co-treated with Arsenic] affects the expression of TJP1 mRNA (PMID 33736254)
- nuciferine inhibits the reaction [Palmitic Acid results in increased expression of TLR4 protein] (PMID 38006352)
- 3,3',4,5'-tetrahydroxystilbene inhibits the reaction [Palmitic Acid results in increased secretion of TNF protein] (PMID 25815690)
- 3-(4-methylphenylsulfonyl)-2-propenenitrile inhibits the reaction [Palmitic Acid results in increased expression of TNF protein] (PMID 37769864)
- [Cadmium Chloride results in increased abundance of Cadmium] promotes the reaction [Palmitic Acid results in increased expression of TNF mRNA] (PMID 39296152)
- Coptidis rhizoma extract inhibits the reaction [[Oleic Acid co-treated with Palmitic Acid] results in increased expression of TNF mRNA] (PMID 38103844)
- Diosgenin inhibits the reaction [[Oleic Acid co-treated with Palmitic Acid] results in increased expression of TNF protein] (PMID 39536891)
- Huangqin-Tang inhibits the reaction [Palmitic Acid results in increased expression of TNF mRNA] (PMID 37142143)
- morroniside inhibits the reaction [Palmitic Acid results in increased expression of TNF protein] (PMID 37769864)
- [Oleic Acid co-treated with Palmitic Acid] results in increased expression of TNF mRNA (PMID 38103844)
- [Oleic Acid co-treated with Palmitic Acid] results in increased expression of TNF protein (PMID 39536891)
- [Palmitic Acid co-treated with Oleic Acid co-treated with TNF protein] affects the expression of TNFAIP2 mRNA (PMID 30547786)
- [Palmitic Acid co-treated with Oleic Acid co-treated with TNF protein] affects the expression of TUBB2A mRNA (PMID 30547786)
- [Palmitic Acid co-treated with Oleic Acid co-treated with TNF protein] affects the expression of UGCG mRNA (PMID 30547786)
- [Palmitic Acid co-treated with Oleic Acid co-treated with TNF protein] affects the expression of VAMP4 mRNA (PMID 30547786)
- [Palmitic Acid co-treated with Oleic Acid co-treated with TNF protein] affects the expression of VCAN mRNA (PMID 30547786)
- [Palmitic Acid co-treated with Thioacetamide] results in increased secretion of TNF protein (PMID 30625377)
- tin protoporphyrin IX inhibits the reaction [3,3',4,5'-tetrahydroxystilbene inhibits the reaction [Palmitic Acid results in increased secretion of TNF protein]] (PMID 25815690)
- [Palmitic Acid co-treated with Arsenic] affects the expression of TNFRSF10B mRNA (PMID 33736254)
- 3-N-1(spermine)-7, 24-dihydroxy-5-cholestane 24-sulfate inhibits the reaction [[Palmitic Acid co-treated with Oleic Acid] results in increased expression of TP53 mRNA] (PMID 32369900)
- [Palmitic Acid co-treated with Glucose] results in increased acetylation of TP53 protein (PMID 24451382)
- [Palmitic Acid co-treated with Oleic Acid] results in increased expression of TP53 mRNA (PMID 32369900)
- [Palmitic Acid co-treated with Oleic Acid] affects the expression of TUFM mRNA (PMID 30547786)
- [Palmitic Acid co-treated with Oleic Acid] affects the expression of UGCG mRNA (PMID 30547786)
- [Palmitic Acid co-treated with Oleic Acid] affects the expression of VAMP4 mRNA (PMID 30547786)
- [Palmitic Acid co-treated with Arsenic] affects the expression of VAPA mRNA (PMID 33736254)
- cyanidin-3-O-beta-glucopyranoside inhibits the reaction [Palmitic Acid results in increased expression of VCAM1 mRNA] (PMID 26422990)
- geraniol inhibits the reaction [Palmitic Acid results in increased expression of VCAM1 protein] (PMID 27107694)
- wedelolactone inhibits the reaction [Palmitic Acid results in increased expression of VCAM1 mRNA] (PMID 26422990)
- [Palmitic Acid co-treated with Oleic Acid] affects the expression of VCAN mRNA (PMID 30547786)
- [Glucose co-treated with Palmitic Acid] results in decreased expression of VDAC1 mRNA (PMID 39265716)
- Diosgenin inhibits the reaction [[Oleic Acid co-treated with Palmitic Acid] results in increased expression of VEGFA mRNA] (PMID 39536891)
- Diosgenin inhibits the reaction [[Oleic Acid co-treated with Palmitic Acid] results in increased expression of VEGFA protein] (PMID 39536891)
- [Oleic Acid co-treated with Palmitic Acid] results in increased expression of VEGFA mRNA (PMID 39536891)
- [Oleic Acid co-treated with Palmitic Acid] results in increased expression of VEGFA protein (PMID 39536891)
- 3-N-1(spermine)-7, 24-dihydroxy-5-cholestane 24-sulfate inhibits the reaction [[Palmitic Acid co-treated with Oleic Acid] results in increased splicing of XBP1 mRNA] (PMID 32369900)
- Deferoxamine promotes the reaction [Palmitic Acid results in increased expression of XBP1 protein] (PMID 32283200)
- ferric ammonium citrate inhibits the reaction [Palmitic Acid results in increased expression of XBP1 protein] (PMID 32283200)
- [Palmitic Acid co-treated with Oleic Acid] results in increased splicing of XBP1 mRNA (PMID 32369900)

Effects on cell and tissue processes:
- Cyclosporine inhibits the reaction [[Palmitic Acid results in increased aggresome assembly] which affects the localization of ATF4 protein], in Granulosa Cells, Cell Line, Tumor, Mitochondria (PMID 40023272)
- Palmitic Acid results in increased aggresome assembly, in Granulosa Cells, Cell Line, Tumor (PMID 40023272)
- [Palmitic Acid results in increased aggresome assembly] which affects the localization of ATF4 protein, in Granulosa Cells, Cell Line, Tumor, Mitochondria (PMID 40023272)
- [Palmitic Acid results in increased aggresome assembly] which affects the localization of ATF5 protein, in Granulosa Cells, Cell Line, Tumor, Mitochondria (PMID 40023272)
- [Palmitic Acid results in increased aggresome assembly] which affects the localization of BNIP3 protein, in Granulosa Cells, Cell Line, Tumor, Mitochondria (PMID 40023272)
- [Palmitic Acid results in increased aggresome assembly] which affects the localization of DDIT3 protein, in Granulosa Cells, Cell Line, Tumor, Mitochondria (PMID 40023272)
- [Palmitic Acid results in increased aggresome assembly] which affects the localization of PINK1 protein, in Granulosa Cells, Cell Line, Tumor, Mitochondria (PMID 40023272)
- [Palmitic Acid results in increased aggresome assembly] which affects the localization of PRKN protein, in Granulosa Cells, Cell Line, Tumor, Mitochondria (PMID 40023272)
- [Oleic Acid co-treated with Palmitic Acid] results in increased apoptotic process, in Liver, Cell Line (PMID 37046073)
- Palmitic Acid results in increased apoptotic process, in Hep G2 Cells (PMID 30958623)
- Palmitic Acid results in increased apoptotic process, in Granulosa Cells, Cell Line, Tumor (PMID 40023272)
- Agmatine inhibits the reaction [[Palmitic Acid affects ATP metabolic process] which results in decreased abundance of Adenosine Triphosphate], in Microvessels, Endothelial Cells, Cell Line, Intracellular Space (PMID 35747990)
- dorsomorphin inhibits the reaction [Agmatine inhibits the reaction [[Palmitic Acid affects ATP metabolic process] which results in decreased abundance of Adenosine Triphosphate]], in Microvessels, Endothelial Cells, Cell Line, Intracellular Space (PMID 35747990)
- [Glucose co-treated with Palmitic Acid] affects ATP metabolic process, in Kidney Tubules, Proximal, Cell Line, Transformed (PMID 39265716)
- [[Glucose co-treated with Palmitic Acid] affects ATP metabolic process] which results in decreased abundance of Adenosine Triphosphate, in Kidney Tubules, Proximal, Cell Line, Transformed (PMID 39265716)
- JD5037 inhibits the reaction [[[osteum co-treated with Palmitic Acid] affects ATP metabolic process] which results in decreased abundance of Adenosine Triphosphate], in Kidney Tubules, Proximal, Cell Line, Transformed (PMID 31454063)
- MRI-1867 inhibits the reaction [[[osteum co-treated with Palmitic Acid] affects ATP metabolic process] which results in decreased abundance of Adenosine Triphosphate], in Kidney Tubules, Proximal, Cell Line, Transformed (PMID 31454063)
- neohesperidin inhibits the reaction [[Palmitic Acid affects ATP metabolic process] which results in decreased abundance of Adenosine Triphosphate], in Hep G2 Cells (PMID 32759940)
- [osteum co-treated with Palmitic Acid] affects ATP metabolic process, in Kidney Tubules, Proximal, Cell Line, Transformed (PMID 31454063)
- [[osteum co-treated with Palmitic Acid] affects ATP metabolic process] which results in decreased abundance of Adenosine Triphosphate, in Kidney Tubules, Proximal, Cell Line, Transformed (PMID 31454063)
- [osteum co-treated with Palmitic Acid co-treated with Glucose co-treated with INS protein co-treated with TNF protein co-treated with IL1B protein co-treated with TNF protein] affects ATP metabolic process, in Foreskin, Stem Cells, Hepatocytes, Cells, Cultured (PMID 32613381)
- [[osteum co-treated with Palmitic Acid co-treated with Glucose co-treated with INS protein co-treated with TNF protein co-treated with IL1B protein co-treated with TNF protein] affects ATP metabolic process] which results in increased abundance of Adenosine Triphosphate, in Foreskin, Stem Cells, Hepatocytes, Cells, Cultured (PMID 32613381)
- Palmitic Acid affects ATP metabolic process, in Microvessels, Endothelial Cells, Cell Line, Intracellular Space (PMID 35747990)
- Palmitic Acid affects ATP metabolic process, in Hep G2 Cells (PMID 32759940)
- [Palmitic Acid affects ATP metabolic process] which results in decreased abundance of Adenosine Triphosphate, in Microvessels, Endothelial Cells, Cell Line, Intracellular Space (PMID 35747990)
- [Palmitic Acid affects ATP metabolic process] which results in decreased abundance of Adenosine Triphosphate, in Hep G2 Cells (PMID 32759940)
- PPARGC1A protein affects the reaction [[[Glucose co-treated with Palmitic Acid] affects ATP metabolic process] which results in decreased abundance of Adenosine Triphosphate], in Kidney Tubules, Proximal, Cell Line, Transformed (PMID 39265716)
- SR18292 inhibits the reaction [neohesperidin inhibits the reaction [[Palmitic Acid affects ATP metabolic process] which results in decreased abundance of Adenosine Triphosphate]], in Hep G2 Cells (PMID 32759940)
- TERT protein inhibits the reaction [[[Glucose co-treated with Palmitic Acid] affects ATP metabolic process] which results in decreased abundance of Adenosine Triphosphate], in Kidney Tubules, Proximal, Cell Line, Transformed (PMID 39265716)
- [Palmitic Acid results in increased autophagy] which results in increased autolysosome, in Granulosa Cells, Cell Line, Tumor (PMID 40023272)
- [Palmitic Acid results in increased autophagy] which results in increased autophagosome, in Granulosa Cells, Cell Line, Tumor (PMID 40023272)
- Palmitic Acid results in increased autophagy, in Granulosa Cells, Cell Line, Tumor (PMID 40023272)
- gardenin A inhibits the reaction [[Oleic Acid co-treated with Palmitic Acid] results in increased cell death], in Hep G2 Cells (PMID 28351695)
- [Oleic Acid co-treated with Palmitic Acid] results in increased cell death, in Hep G2 Cells (PMID 28351695)
- Oleic Acid inhibits the reaction [Palmitic Acid results in increased cell death], in Liver, Cell Line, Tumor (PMID 29650965)
- Palmitic Acid results in increased cell death, in Liver, Cell Line, Tumor (PMID 29650965)
- [Palmitic Acid co-treated with Cisplatin] results in decreased cell growth, in Liver, Cell Line, Tumor (PMID 28073184)
- Palmitic Acid results in decreased cell growth, in Liver, Cell Line, Tumor (PMID 28073184)
- Palmitic Acid results in decreased cell growth, in Stomach, Cell Line, Tumor (PMID 28073184)
- gardenin A inhibits the reaction [[Oleic Acid co-treated with Palmitic Acid] results in decreased cell population proliferation], in Hep G2 Cells (PMID 28351695)
- [Oleic Acid co-treated with Palmitic Acid] results in decreased cell population proliferation, in Hep G2 Cells (PMID 28351695)
- Palmitic Acid inhibits the reaction [AICA ribonucleotide results in decreased cell population proliferation], in Neuroglia, Cell Line, Tumor (PMID 19625624)
- Palmitic Acid results in decreased cell population proliferation, in Liver, Cell Line, Tumor (PMID 28073184)
- Palmitic Acid results in decreased cell population proliferation, in Colon, Cell Line, Tumor (PMID 28073184)
- Palmitic Acid results in decreased cell population proliferation, in Bronchi, Epithelial Cells, Cell Line, Transformed (PMID 32347412)
- Palmitic Acid results in decreased cell population proliferation, in A549 Cells (PMID 32347412)
- Palmitic Acid results in decreased cell population proliferation, in Lung, Cell Line, Tumor (PMID 32347412)
- Palmitic Acid results in decreased cell population proliferation, in Lung, Bronchi, Epithelial Cells, Cell Line, Tumor (PMID 32347412)
- [Cadmium Chloride results in increased abundance of Cadmium] promotes the reaction [[Palmitic Acid affects cellular calcium ion homeostasis] which results in increased abundance of Calcium], in Hep G2 Cells, Intracellular Space (PMID 39296152)
- Fenofibrate inhibits the reaction [[Fructose co-treated with Palmitic Acid] results in decreased cellular calcium ion homeostasis], in Hep G2 Cells (PMID 32730863)
- Fenofibrate inhibits the reaction [[[Fructose co-treated with Palmitic Acid] results in decreased cellular calcium ion homeostasis] which results in increased abundance of Calcium], in Hep G2 Cells (PMID 32730863)
- [Fructose co-treated with Palmitic Acid] results in decreased cellular calcium ion homeostasis, in Hep G2 Cells (PMID 32730863)
- [[Fructose co-treated with Palmitic Acid] results in decreased cellular calcium ion homeostasis] which results in increased abundance of Calcium, in Hep G2 Cells (PMID 32730863)
- Palmitic Acid affects cellular calcium ion homeostasis, in Hep G2 Cells, Intracellular Space (PMID 39296152)
- [Palmitic Acid affects cellular calcium ion homeostasis] which results in increased abundance of Calcium, in Hep G2 Cells, Intracellular Space (PMID 39296152)
- ginkgolide B inhibits the reaction [[Palmitic Acid co-treated with Oleic Acid] affects cellular iron ion homeostasis], in Hep G2 Cells (PMID 32976958)
- NFE2L2 protein affects the reaction [ginkgolide B inhibits the reaction [[Palmitic Acid co-treated with Oleic Acid] affects cellular iron ion homeostasis]], in Hep G2 Cells (PMID 32976958)
- [Palmitic Acid co-treated with Oleic Acid] affects cellular iron ion homeostasis, in Hep G2 Cells (PMID 32976958)
- [Soot co-treated with Palmitic Acid] results in increased cellular lipid biosynthetic process, in Hep G2 Cells (PMID 24121055)
- dorsomorphin inhibits the reaction [nuciferine inhibits the reaction [[Palmitic Acid affects cellular lipid metabolic process] which results in increased abundance of Lipids]], in Hep G2 Cells (PMID 35565866)
- nuciferine inhibits the reaction [[Palmitic Acid affects cellular lipid metabolic process] which results in increased abundance of Lipids], in Hep G2 Cells (PMID 35565866)
- [Palmitic Acid affects cellular lipid metabolic process] which results in increased abundance of Lipids, in Hep G2 Cells (PMID 35565866)
- Agmatine inhibits the reaction [Palmitic Acid results in decreased cellular metabolic process], in Microvessels, Endothelial Cells, Cell Line (PMID 35747990)
- Arsenic promotes the reaction [Palmitic Acid results in decreased cellular metabolic process], in Hep G2 Cells (PMID 33736254)
- Diosgenin inhibits the reaction [[Oleic Acid co-treated with Palmitic Acid] results in decreased cellular metabolic process], in Hep G2 Cells (PMID 39536891)
- [Oleic Acid co-treated with Palmitic Acid] results in decreased cellular metabolic process, in Hep G2 Cells (PMID 39536891)
- Palmitic Acid affects the reaction [[FASN protein affects the susceptibility to erastin] which affects cellular metabolic process], in Prostate, Cell Line, Tumor (PMID 39309439)
- Palmitic Acid promotes the reaction [Arsenic results in decreased cellular metabolic process], in Hep G2 Cells (PMID 33736254)
- Palmitic Acid results in decreased cellular metabolic process, in Hep G2 Cells (PMID 33736254)
- Palmitic Acid results in decreased cellular metabolic process, in Microvessels, Endothelial Cells, Cell Line (PMID 35747990)
- Palmitic Acid results in decreased cellular metabolic process, in Granulosa Cells, Cell Line, Tumor (PMID 40023272)
- [Palmitic Acid results in decreased cellular metabolic process] which results in decreased metabolism of Glucose, in Granulosa Cells, Cell Line, Tumor (PMID 40023272)
- [Palmitic Acid results in decreased cellular metabolic process] which results in decreased uptake of 2-(N-(7-nitrobenz-2-oxa-1,3-diazol-4-yl)amino)-2-deoxyglucose, in Granulosa Cells, Cell Line, Tumor (PMID 40023272)
- Agmatine inhibits the reaction [Palmitic Acid results in decreased cellular respiration], in Microvessels, Endothelial Cells, Cell Line (PMID 35747990)
- [Glucose co-treated with Palmitic Acid] results in decreased cellular respiration, in Kidney Tubules, Proximal, Cell Line, Transformed (PMID 39265716)
- Palmitic Acid results in decreased cellular respiration, in Microvessels, Endothelial Cells, Cell Line (PMID 35747990)
- TERT protein inhibits the reaction [[Glucose co-treated with Palmitic Acid] results in decreased cellular respiration], in Kidney Tubules, Proximal, Cell Line, Transformed (PMID 39265716)
- cyanidin-3-O-beta-glucopyranoside inhibits the reaction [Palmitic Acid results in increased cellular response to fatty acid], in Human Umbilical Vein Endothelial Cells (PMID 26422990)
- cyanidin-3-O-beta-glucopyranoside inhibits the reaction [[Palmitic Acid results in increased cellular response to fatty acid] results in increased abundance of [Reactive Oxygen Species co-treated with Reactive Nitrogen Species]], in Human Umbilical Vein Endothelial Cells (PMID 26422990)
- Palmitic Acid results in increased cellular response to fatty acid, in Human Umbilical Vein Endothelial Cells (PMID 26422990)
- [Palmitic Acid results in increased cellular response to fatty acid] results in increased abundance of [Reactive Oxygen Species co-treated with Reactive Nitrogen Species], in Human Umbilical Vein Endothelial Cells (PMID 26422990)
- Palmitic Acid results in increased cellular senescence, in Granulosa Cells, Cell Line, Tumor (PMID 40023272)
- [Palmitic Acid results in increased cellular senescence] which results in increased expression of GLB1 protein, in Granulosa Cells, Cell Line, Tumor (PMID 40023272)
- 5-methyltetrahydrofolate inhibits the reaction [[Palmitic Acid affects cholesterol metabolic process] which results in increased abundance of Cholesterol], in Hep G2 Cells, Intracellular Space (PMID 26400185)
- Agmatine inhibits the reaction [[Palmitic Acid affects cholesterol metabolic process] which results in increased abundance of Cholesterol], in Microvessels, Endothelial Cells, Cell Line (PMID 35747990)
- Diosgenin inhibits the reaction [MTOR protein promotes the reaction [[[Oleic Acid co-treated with Palmitic Acid] affects cholesterol metabolic process] which results in increased abundance of Cholesterol]], in Hep G2 Cells (PMID 39536891)
- Diosgenin inhibits the reaction [[[Oleic Acid co-treated with Palmitic Acid] affects cholesterol metabolic process] which results in increased abundance of Cholesterol], in Hep G2 Cells (PMID 39536891)
- dorsomorphin inhibits the reaction [Agmatine inhibits the reaction [[Palmitic Acid affects cholesterol metabolic process] which results in increased abundance of Cholesterol]], in Microvessels, Endothelial Cells, Cell Line (PMID 35747990)
- ginkgolide B inhibits the reaction [[[Palmitic Acid co-treated with Oleic Acid] affects cholesterol metabolic process] which results in increased abundance of Cholesterol], in Hep G2 Cells (PMID 32976958)
- MTOR protein inhibits the reaction [Diosgenin inhibits the reaction [[[Oleic Acid co-treated with Palmitic Acid] affects cholesterol metabolic process] which results in increased abundance of Cholesterol]], in Hep G2 Cells (PMID 39536891)
- MTOR protein promotes the reaction [[[Oleic Acid co-treated with Palmitic Acid] affects cholesterol metabolic process] which results in increased abundance of Cholesterol], in Hep G2 Cells (PMID 39536891)
- [Oleic Acid co-treated with Palmitic Acid] affects cholesterol metabolic process, in Hep G2 Cells (PMID 39536891)
- [[Oleic Acid co-treated with Palmitic Acid] affects cholesterol metabolic process] which results in increased abundance of Cholesterol, in Hep G2 Cells (PMID 39536891)
- Palmitic Acid affects cholesterol metabolic process, in Hep G2 Cells, Intracellular Space (PMID 26400185)
- Palmitic Acid affects cholesterol metabolic process, in Microvessels, Endothelial Cells, Cell Line (PMID 35747990)
- [Palmitic Acid affects cholesterol metabolic process] which results in increased abundance of Cholesterol, in Hep G2 Cells, Intracellular Space (PMID 26400185)
